MNXR205094: reaction in the MetaNetX namespace

Reaction: eicosanoyl-CoA (MNXM1103962) + 2 H(+) (MNXM1) + sn-glycerol 3-phosphate (MNXM66) = 1-Arachidoylglycerol 3-phosphate (MNXM1133089) + CoA (MNXM727276)
Mass and charge balanced.
Compounds:
- eicosanoyl-CoA (MNXM1103962; chebi:57380), C41H70N7O17P3S, charge -4, SMILES CCCCCCCCCCCCCCCCCCCC(=O)SCCNC(=O)CCNC(=O)[C@H](O)C(C)(C)COP(=O)([O-])OP(=O)([O-])OC[C@H]1O[C@@H](N2C=NC3=C2N=CN=C3N)[C@H](O)[C@@H]1OP(=O)([O-])[O-]
- H(+) (MNXM1; mnx:PROTON), H, charge 1, SMILES [H+]
- sn-glycerol 3-phosphate (MNXM66; chebi:57597), C3H7O6P, charge -2, SMILES O=P([O-])([O-])OC[C@H](O)CO
- 1-Arachidoylglycerol 3-phosphate (MNXM1133089; sabiorkM:32312), C23H47O7P, charge 0, SMILES CCCCCCCCCCCCCCCCCCCC(=O)OCC(O)COP(=O)(O)O
- CoA (MNXM727276; chebi:57287), C21H32N7O16P3S, charge -4, SMILES CC(C)(COP(=O)([O-])OP(=O)([O-])OC[C@H]1O[C@@H](N2C=NC3=C2N=CN=C3N)[C@H](O)[C@@H]1OP(=O)([O-])[O-])[C@@H](O)C(=O)NCCC(=O)NCCS

The same reaction in each source database:
- VMH HMR_0507: arachidyl coenzyme A + Glycerol 3-phosphate => Coenzyme A + 1-Eicosanoyl-Glycero-3-Phosphate
